References for The PAT Intramembrane Chaperone Complex (PAT) Family (TC 8.A.142)

Chitwood, P.J. and R.S. Hegde. (2020). An intramembrane chaperone complex facilitates membrane protein biogenesis. Nature 584: 630-634.
Liu, Z., W. Yan, S. Liu, Z. Liu, P. Xu, and W. Fang. (2023). Regulatory network and targeted interventions for CCDC family in tumor pathogenesis. Cancer Lett 565: 216225. [Epub: Ahead of Print]
Morimoto, M., H. Waller-Evans, Z. Ammous, X. Song, K.A. Strauss, D. Pehlivan, C. Gonzaga-Jauregui, E.G. Puffenberger, C.R. Holst, E. Karaca, K.W. Brigatti, E. Maguire, Z.H. Coban-Akdemir, A. Amagata, C.C. Lau, X. Chepa-Lotrea, E. Macnamara, T. Tos, S. Isikay, M. Nehrebecky, J.D. Overton, M. Klein, T.C. Markello, J.E. Posey, D.R. Adams, E. Lloyd-Evans, J.R. Lupski, W.A. Gahl, and M.C.V. Malicdan. (2018). Bi-allelic CCDC47 Variants Cause a Disorder Characterized by Woolly Hair, Liver Dysfunction, Dysmorphic Features, and Global Developmental Delay. Am J Hum Genet 103: 794-807.
SmalinskaitÄ—, L., M.K. Kim, A.J.O. Lewis, R.J. Keenan, and R.S. Hegde. (2022). Mechanism of an intramembrane chaperone for multipass membrane proteins. Nature. [Epub: Ahead of Print]
Yamamoto, S., T. Yamazaki, S. Komazaki, T. Yamashita, M. Osaki, M. Matsubayashi, H. Kidoya, N. Takakura, D. Yamazaki, and S. Kakizawa. (2014). Contribution of calumin to embryogenesis through participation in the endoplasmic reticulum-associated degradation activity. Dev Biol 393: 33-43.